C1a-C1a:C1z+*-*+C2c:*-*; C1a-C1a:C1z+*-*+C2c:*-*; C1x-C1b:C1z+*-*+C2b:C1x-C1b; C1x-C1b:C1z+*-*+C2b:C1x-C1b; C1x-C2b:C1y+*-*+C1b:C1z-C2c; C1y-C2b:C1x+C1z+*-*+*+C1b:C1z-C2c; C1y-C2b:C1z-*:C1x+C1z-C1b+C2c; C1z-C1z:C1y+*-*+O2x:C1a+C1a+C1y-C1a+C1a+C1y; C1z-C2b:C1a+C1y-*+*:C1x+C1z-C1b+C2c; C1z-C2c:C1a+C2y+*-*+*+C1a:C1x+C1z-C1b+C2b; C1z-C2c:C1x-*:C1a+C1a+C1x-C1a+C1a+C2b; C1z-C2c:C1x-*:C1a+C1x+C1y-C1a+C1b+C2b; C1z-C2c:C2y-*:C1a+C1x+C1y-C1a+C1b+C2b; C2y-C2b:C1z-*:C1x+C2y-C1b+C2c; C2y-C2c:C1z+*-*+C1a:C1x+C2y-C1b+C2b; O1a-O2x:*-C1z:C1y-C1y
KEGG reaction class RC02620 (atom-type changes at the reaction centre, the different atoms and the matched atoms)

Substrate-product pairs:
  (S)-2,3-Epoxysqualene / Isomultiflorenol

Reactions:
  (S)-2,3-Epoxysqualene <=> Isomultiflorenol (R09711)

Pathways:
  Sesquiterpenoid and triterpenoid biosynthesis (rn00909)

Orthologs:
  isomultiflorenol synthase [EC:5.4.99.36] (K15820)
